Ortholog: 16S rRNA (cytidine1402-2'-O)-methyltransferase
KEGG ortholog K07056
Symbol: rsmI
EC: 2.1.1.198

Functional classification
KEGG Orthology (KO) > Brite Hierarchies > Protein families: genetic information processing > Ribosome biogenesis
Enzymes > 2. Transferases > 2.1  Transferring one-carbon groups > 2.1.1  Methyltransferases > 2.1.1.198  16S rRNA (cytidine1402-2'-O)-methyltransferase
Ribosome biogenesis > Prokaryotic type > rRNA modification factors > 16S rRNA modification factors

Genes in model organisms
Arabidopsis thaliana (thale cress): AT1G45110
Escherichia coli K-12 MG1655: rsmI
Bacillus subtilis subsp. subtilis 168: yabC
Oryza sativa japonica (Japanese rice): 4348618
Mycobacterium tuberculosis H37Rv: Rv1003
Pseudomonas aeruginosa PAO1: PA4422
Synechocystis sp. PCC 6803: sll0818

Cross-references
COG: COG0313
GO: 0070677

References
Kimura S and Suzuki T. Fine-tuning of the ribosomal decoding center by conserved methyl-modifications in the Escherichia coli 16S rRNA. Nucleic Acids Res 38:1341-52 (2010) doi:10.1093/nar/gkp1073
